# Atropaldehyde
KEGG compound C16592
Also called: 2-Phenylpropenal

Properties
  Formula: C9H8O
  Exact mass: 132.0575
  Mol weight: 132.16

Reactions
  3-Carbamoyl-2-phenylpropionaldehyde <=> Atropaldehyde + CO2 + Ammonia (R08308)

Pathways
  Drug metabolism - cytochrome P450 (map00982)

Cross-references
  PubChem: 51090919
  ChEBI: 80590
  NIKKAJI: J337.792J
